lysosphingolipid lysophosphatidic acid edg 7tm a
Organism: Homo sapiens
Source: HPMR, functional category of intercellular communication
Parent category: receptor

Members (11):
- BUD31, CNR1, CNR2, GPR45, HEXIM1, LPAR2, LPAR3, S1PR2, S1PR3, S1PR4, S1PR5